Automatic matches of the figure's words to Homo sapiens gene names (unchecked): CTNNB1, MT-CO2, ACE
Automatic matches of the figure's words to Mus musculus gene names (unchecked): Ctnnb1, mt-Co2, Ace

Caption: The renin-angiotensin system and its bypass loops and converging signaling pathways can be targeted at different points. The renin-angiotensin system (black) regulates blood pressure, stem cell differentiation, and tumor development. Bypass loops in the system involving cathepsins and chymase (green) provide redundancy, while convergent inflammatory and development signaling pathways (blue) have multiple roles and effects. Multiple points of the pathway can be targeted by specific inhibitors (red). ACE, angiotensin-converting enzyme; ARBs, AT1R blockers; ROS, reactive oxygen species; NSAIDS, non-steroidal anti-inflammatory drugs. For further information refer to ‘Therapeutic Targeting of Cancer Stem Cells via Modulation of the Renin-Angiotensin System’ (). Reproduced with permission from Frontiers in Oncology ().
Paper: Insights Into Vascular Anomalies, Cancer, and Fibroproliferative Conditions: The Role of Stem Cells and the Renin-Angiotensin System. Ethan J. Kilmister, et al. Front Surg. 2022;9:868187. PMC9091963, F8
Pathway figure: Insights Into Vascular Anomalies, Cancer, and Fibroproliferative Conditions: The Role of Stem Cells and the Renin-Angiotensin System
